Pathway figure: Immune-based strategies antimicrobial peptides and NETs
Paper: Immune-Based Anti-Staphylococcal Therapeutic Approaches. Bonggoo Park, et al. Microorganisms. 2021 Feb;9(2):328. PMC7915210, F2

Caption: Immune-based strategies antimicrobial peptides and NETs. (A) Vitamin D3 induces cathelicidin expression in keratinocytes and monocytes, whereas butyrate induces cathelicidin in colonic epithelia, leading to the enhanced antimicrobial activity against S. aureus. (B) Calcineurin inhibitor pimecrolimus enhances expression of cathelicidin, CD14, and human β-defensin-2 and β-defensin-3 in response to TLR2/6 ligands in keratinocytes and leads to inhibition of S. aureus growth. Pimocrolimus function can be enhanced by 1,25(OH)2 vitamin D3. (C) Statins enhance S. aureus clearance using antibacterial DNA-based extracellular traps in human and murine myeloid cells, by targeting the sterol biosynthesis pathway. KC: keratinocytes-derived chemokine; PMN: polymorphonuclear neutrophil.
